SNTA1: pathway-derived functional interactions
Reactome functional interaction network. Organism: Homo sapiens.

- SNTA1 is functionally linked, without direction, to [same complex, shared input] AGRN, DAG1, DMD, HSPG2, LAMA1, LAMA2, LAMB1, LAMC1, MAPK12, SGCA, SGCB, SGCD, SGCE, SGCG, SGCZ, SSPN, UTRN.
- SNTA1 is functionally linked, without direction, to [same complex] DTNA, DTNB.